Metabolic pathway for thymidine production
Deoxycytidine Deaminase-Deficient Escherichia coli Strains Display Acute Sensitivity to Cytidine, Adenosine, and Guanosine and Increased Sensitivity to a Range of Antibiotics, Including Vancomycin. Tina Manzhu Kang, et al. J Bacteriol. 2014 Jun;196(11):1950-1957. PMC4010977, FIG 1

Metabolic pathway for thymidine production. (a) Thymidine synthesis in Escherichia coli. (b) Thymidine synthesis pathways in eukaryotes and Gram-positive bacteria. Note that in Escherichia coli, the dcd-encoded deoxycytidine deaminase enzyme operates at the triphosphate level (on dCTP), whereas in most Gram-positive microorganisms and in eukaryotes, this enzyme operates at the monophosphate level.

Automatic matches of the figure's words to Homo sapiens gene names (unchecked): DCD, CMPK2, CUX1, WDTC1, PNP, DUT
